D-Apiitol (cpd01105) in ModelSEED biochemistry

formula C5H12O5, charge 0, mass 152.0; SMILES OC[C@H](O)C(O)(CO)CO; InChIKey SDXWEZQDLHNYFR-BYPYZUCNSA-N

Synonyms: (3S)-2-(hydroxymethyl)butane-1,2,3,4-tetrol; (S)-2-(hydroxymethyl)-1,2,3,4-butanetetrol; 2-(hydroxymethyl)erythritol; 3-(Hydroxymethyl)erythritol; apiitol

KEGG C01569; MetaCyc CPD-20947, CPD-362; ChEBI 17702

Formed in:
- NADH + 3 H+ + D-Apiose => H2O + NAD + D-Apiitol (rxn02553, EC 1.1.1.114)
Consumed in:
- NAD + D-Apiitol <=> NADH + H+ + D-Apiose (rxn11570, EC 1.1.1.114)
- NAD + D-Apiitol <=> NADH + H+ + D-APIOSE (rxn19171, EC 1.1.1.114)